HCV NS5A to PI3K signaling pathway
KEGG network element N00272, Homo sapiens
Type: Pathogen

## Definition
NS5A -> PI3K

## Steps
1. NS5A activates PI3K (PIK3CA, PIK3CB, PIK3CD).

## Perturbants
- K22275 (NS5A)  NS5A; HCV non-structural protein 5A

## Genes
- PIK3CA; phosphatidylinositol-4,5-bisphosphate 3-kinase catalytic subunit alpha (GeneID 5290)
- PIK3CB; phosphatidylinositol-4,5-bisphosphate 3-kinase catalytic subunit beta (GeneID 5291)
- PIK3CD; phosphatidylinositol-4,5-bisphosphate 3-kinase catalytic subunit delta (GeneID 5293)

## Network maps
- Hepatocellular carcinoma (nt06263)
- PI3K signaling (cancer) (nt06214)
- Hepatitis C virus (HCV) (nt06163)

## Pathways
- Hepatitis C (hsa05160)

## Diseases
- Hepatocellular carcinoma (H00048)

## References
- Macdonald A and Harris M. Hepatitis C virus NS5A: tales of a promiscuous protein. J Gen Virol 85:2485-502 (2004) doi:10.1099/vir.0.80204-0
- Panteva M et al. Hepatitis viruses and the MAPK pathway: is this a survival strategy? Virus Res 92:131-40 (2003) doi:10.1016/S0168-1702(02)00356-8
- He Y et al. Subversion of cell signaling pathways by hepatitis C virus nonstructural 5A protein via interaction with Grb2 and P85 phosphatidylinositol 3-kinase. J Virol 76:9207-17 (2002) doi:10.1128/JVI.76.18.9207-9217.2002
